1,2,5,6-tetrabromocyclooctane
Homo sapiens, Comparative Toxicogenomics Database, MeSH C540596

Effects on cell and tissue processes:
- 1,2,5,6-tetrabromocyclooctane results in increased estrogen biosynthetic process, in Adrenal Glands, Cell Line, Tumor (PMID 24064184)
- 1,2,5,6-tetrabromocyclooctane affects regulation of endocrine process, in Adrenal Glands, Cell Line, Tumor (PMID 24064184)
- 1,2,5,6-tetrabromocyclooctane results in increased regulation of testosterone biosynthetic process, in Adrenal Glands, Cell Line, Tumor (PMID 24064184)
